Enzyme: 18S rRNA (adenine1779-N6/adenine1780-N6)-dimethyltransferase
EC 2.1.1.183
Class: Transferases > Transferring one-carbon groups > Methyltransferases
Systematic name: S-adenosyl-L-methionine:18S rRNA (adenine1779-N6/adenine1780-N6)-dimethyltransferase
Also called: 18S rRNA dimethylase Dim1p; Dim1p; ScDim1; m2(6)A dimethylase; KIDIM1

Reaction
4 S-adenosyl-L-methionine + adenine1779/adenine1780 in 18S rRNA = 4 S-adenosyl-L-homocysteine + N6-dimethyladenine1779/N6-dimethyladenine1780 in 18S rRNA

Reactions in KEGG
2 S-Adenosyl-L-methionine + Adenine in rRNA <=> 2 S-Adenosyl-L-homocysteine + N6-Dimethyladenine in rRNA (R10716)

Substrates
S-adenosyl-L-methionine; adenine1779/adenine1780 in 18S rRNA

Products
S-adenosyl-L-homocysteine; N6-dimethyladenine1779/N6-dimethyladenine1780 in 18S rRNA

Comment
DIM1 is involved in pre-rRNA processing [1].

Orthologs
18S rRNA (adenine1779-N6/adenine1780-N6)-dimethyltransferase (DIM1, K14191): human DIMT1; budding yeast DIM1; Arabidopsis DIM1A, DIM1B

History
EC 2.1.1.183 created 1976 as EC 2.1.1.48, part transferred 2010 to EC 2.1.1.183

References
Lafontaine D et al. The 18S rRNA dimethylase Dim1p is required for pre-ribosomal RNA processing in yeast. Genes Dev 9:2470-81 (1995) PMID:7590228
Lafontaine DL et al. Yeast 18S rRNA dimethylase Dim1p: a quality control mechanism in ribosome synthesis? Mol Cell Biol 18:2360-70 (1998) PMID:9528805
Pulicherla N et al. Structural and functional divergence within the Dim1/KsgA family of rRNA methyltransferases. J Mol Biol 391:884-93 (2009) PMID:19520088
Lafontaine D et al. The DIM1 gene responsible for the conserved m6(2)Am6(2)A dimethylation in the 3'-terminal loop of 18 S rRNA is essential in yeast. J Mol Biol 241:492-7 (1994) PMID:8064863
O'Farrell HC et al. Recognition of a complex substrate by the KsgA/Dim1 family of enzymes has been conserved throughout evolution. RNA 12:725-33 (2006) PMID:16540698
